Caption: TCA cycle at Kyoto Encyclopedia of Genes and Genomes. Each label in this metabolic pathway is linked to more information. For instance, clicking on the Aspartate metabolism label will send the user to the diagram of the Aspartate pathway. Enzyme numbers are linked to pages containsing more information about that particlular enzyme, including links of sequence retrieveal.
Paper: Expanding Yeast Knowledge Online. KARA DOLINSKI, et al. Yeast. ;14(16):1453-1469. PMC3037831, F7
Pathway figure: TCA cycle at Kyoto Encyclopedia of Genes and Genomes
